11,12-epoxy-5,8,14-eicosatrienoic acid
Azumapecten farreri, Comparative Toxicogenomics Database, MeSH C046783

Effects on cell and tissue processes:
- [sodium arsenite affects icosanoid metabolic process] which results in increased abundance of 11,12-epoxy-5,8,14-eicosatrienoic acid, in Gills (PMID 36459772)
